racecadotril
Homo sapiens, Comparative Toxicogenomics Database, MeSH C049331

Racecadotril results in increased expression of mRNA:
- ARRDC3, CEBPB, CHAC1, HERPUD1, HMGCS1, SLC7A11, SQLE, TM6SF1, VLDLR (PMID 25424538)

Racecadotril results in decreased expression of mRNA:
- ALDH8A1, LGALS1 (PMID 25424538)

Effects on cell and tissue processes:
- racecadotril affects cellular calcium ion homeostasis, in Neurons, Cell Line, Tumor (PMID 34748853)
- [racecadotril affects cellular calcium ion homeostasis] which results in increased abundance of Calcium, in Neurons, Cell Line, Tumor (PMID 34748853)
- racecadotril results in decreased cellular metabolic process, in Neurons, Cell Line, Tumor (PMID 34748853)
- racecadotril affects reactive oxygen species metabolic process, in Neurons, Cell Line, Tumor (PMID 34748853)
- [racecadotril affects reactive oxygen species metabolic process] which results in decreased abundance of Reactive Oxygen Species, in Neurons, Cell Line, Tumor (PMID 34748853)
